Pathway figure: GM-CSF in murine psoriasiform dermatitis: Redundant and pathogenic roles uncovered by antibody-induced neutralization and genetic deficiency
Paper: GM-CSF in murine psoriasiform dermatitis: Redundant and pathogenic roles uncovered by antibody-induced neutralization and genetic deficiency. Tatjana Scholz, et al. PLoS One. 2017;12(8):e0182646. PMC5544216, F9
Automatic matches of the figure's words to Mus musculus gene names (unchecked): Id2, Ifna, Il22ra1

Caption: GM-CSF has a role as a differentiation factor in DC development; GM-CSF inhibits FLT3L-driven pDC production from lineage-negative DC precursor subsets, while promoting conventional DC growth via modulation of a complex network of transcriptional factors. Thus, the upregulation of the transcription factor E2-2, which is induced by FLT3L, is essential for the development and maintenance of a mature pDC phenotype. However, the E2-2-dependent pDC promoting-transcriptional program can be antagonized by GM-CSF via upregulation of the transcription factor ID2 that directs conventional DC development.
